Ortholog: Mastadenovirus hexon-interlacing protein
KEGG ortholog K26003
Symbol: IX

## Pathways
  Virion - Adenovirus (map03267)

## Functional classification
  KEGG Orthology (KO) > Brite Hierarchies > Viral protein families > Viral proteins
  Viral proteins > dsDNA viruses > Human adenovirus

## References
  Alestrom P et al. The gene for polypeptide IX of adenovirus type 2 and its unspliced messenger RNA. Cell 19:671-81 (1980) PMID:6985473
  Reddy VS and Nemerow GR. Structures and organization of adenovirus cement proteins provide insights into the role of capsid maturation in virus entry and infection. Proc Natl Acad Sci U S A 111:11715-20 (2014) doi:10.1073/pnas.1408462111
